A compound

Properties:
Formula: C28H48O
Exact mass: 400.3705
Mol weight: 400.68

Reactions:
Campesterol <=> this compound (R07427)
this compound + NAD+ <=> Campest-4-en-3-one + NADH + H+ (R07428)

Pathways:
Brassinosteroid biosynthesis (map00905)
Biosynthesis of secondary metabolites (map01110)

Classification:
Lipids > ST  Sterol lipids > ST01 Sterols > ST0103 Ergosterols and C24-methyl derivatives

Name of this compound: Campest-4-en-3beta-ol
KEGG compound C15784
Also called: (24R)-Ergost-4-en-3beta-ol

Cross-references:
PubChem: 47205109
ChEBI: 18535
LIPIDMAPS: LMST01031016
J-GLOBAL: J2.796.412E
